Organism: Bos taurus
Source: CORUM 5.0

Subunits:
FLT1
KDR
VEGFA

Complex: FLT1-KDR-VEGF165 complex